A KEGG ortholog group

Pathways:
- mTOR signaling pathway (map04150)

Functional classification:
- KEGG Orthology (KO) > Brite Hierarchies > Protein families: genetic information processing > Membrane trafficking
- Membrane trafficking > Autophagy > Other autophagy associated proteins > SEACAT/GATOR2 complex

This ortholog is SEA/GATOR complex protein SEA3/WDR59.
KEGG ortholog K20409
Symbol: WDR59, SEA3

Genes in model organisms:
- Homo sapiens (human): WDR59
- Mus musculus (house mouse): Wdr59
- Drosophila melanogaster (fruit fly): Wdr59
- Saccharomyces cerevisiae (budding yeast): MTC5
- Rattus norvegicus (rat): Wdr59
- Danio rerio (zebrafish): wdr59
- Schizosaccharomyces pombe (fission yeast): sea3

References:
- Bar-Peled L et al. A Tumor suppressor complex with GAP activity for the Rag GTPases that signal amino acid sufficiency to mTORC1. Science 340:1100-6 (2013) doi:10.1126/science.1232044
